FZD3 (frizzled family receptor 3)
Signalling relations curated in SPIKE. Organism: Homo sapiens.

Member of: Frizzled (family)
Upstream: MIR31 inhibits (-) FZD3. Luciferase activity assay [Valastyan 2009, PMID 19524507]